desulfo-7-deoxycylindrospermopsin (cpd47210) in ModelSEED biochemistry

formula C15H22N5O3, charge 1, mass 320.37; SMILES C[C@@H]1[C@H]2C[NH+]=C3N[C@@H](Cc4cc(=O)[nH]c(=O)[nH]4)C[C@@H](C[C@@H]1O)N32; InChIKey HKUZFYRVEQYWCO-GATYQTQLSA-O

MetaCyc CPD-22144

Formed in:
- L-Arginine + (4E,6E,9S,10E)-12-guanidino-9-hydroxy-10-methyl-3-oxododeca-4,6,10-trienoyl-[CyrF PKS] <=> Ornithine + Polyketide-ACP-Proteins + desulfo-7-deoxycylindrospermopsin (rxn57767)
- Adenosine 3-5-bisphosphate + H+ + 7-deoxycylindrospermopsin => 3-phosphoadenylylsulfate + desulfo-7-deoxycylindrospermopsin (rxn60640)